RHEA:71579: CDP-L-ribitol(in) + CDP(out) = CDP-L-ribitol(out) + CDP(in)

Left side:
- CDP-L-ribitol [CDP-ribitol(2−)] (inside): CHEBI:57608; formula C14H23N3O15P2, charge -2; SMILES Nc1ccn([C@@H]2O[C@H](COP(=O)([O-])OP(=O)([O-])OC[C@@H](O)[C@@H](O)[C@@H](O)CO)[C@@H](O)[C@H]2O)c(=O)n1
- CDP [CDP(3−)] (outside): CHEBI:58069; formula C9H12N3O11P2, charge -3; SMILES Nc1ccn([C@@H]2O[C@H](COP(=O)([O-])OP(=O)([O-])[O-])[C@@H](O)[C@H]2O)c(=O)n1
Right side:
- CDP-L-ribitol [CDP-ribitol(2−)] (outside): CHEBI:57608; formula C14H23N3O15P2, charge -2; SMILES Nc1ccn([C@@H]2O[C@H](COP(=O)([O-])OP(=O)([O-])OC[C@@H](O)[C@@H](O)[C@@H](O)CO)[C@@H](O)[C@H]2O)c(=O)n1
- CDP [CDP(3−)] (inside): CHEBI:58069; formula C9H12N3O11P2, charge -3; SMILES Nc1ccn([C@@H]2O[C@H](COP(=O)([O-])OP(=O)([O-])[O-])[C@@H](O)[C@H]2O)c(=O)n1
Reaction SMILES (left to right): NC1=NC(=O)N([C@@H]2O[C@H](COP(=O)([O-])OP(=O)([O-])OC[C@@H](O)[C@@H](O)[C@@H](O)CO)[C@@H](O)[C@H]2O)C=C1.NC1=NC(=O)N([C@@H]2O[C@H](COP(=O)([O-])OP(=O)([O-])[O-])[C@@H](O)[C@H]2O)C=C1>>NC1=NC(=O)N([C@@H]2O[C@H](COP(=O)([O-])OP(=O)([O-])OC[C@@H](O)[C@@H](O)[C@@H](O)CO)[C@@H](O)[C@H]2O)C=C1.NC1=NC(=O)N([C@@H]2O[C@H](COP(=O)([O-])OP(=O)([O-])[O-])[C@@H](O)[C@H]2O)C=C1
Status: approved, transport across a membrane, chemically balanced.
Cross-references: Reactome R-HSA-9940804.1

Enzymes curated in Swiss-Prot (11 proteins, 9 organisms):
- Homo sapiens (Human): SLC35A1, CMP-sialic acid transporter (P78382; by similarity); SLC35A4, Probable UDP-sugar transporter protein SLC35A4 (Q96G79; experimental; PMID:34015330)
- Mus musculus (Mouse): Slc35a1, CMP-sialic acid transporter (Q61420; experimental; PMID:34015330); Slc35a4, Probable UDP-sugar transporter protein SLC35A4 (Q9D321; by similarity)
- Bos taurus (Bovine): SLC35A4, Probable UDP-sugar transporter protein SLC35A4 (Q05B73; by similarity)
- Cricetulus griseus (Chinese hamster) (Cricetulus barabensis griseus): SLC35A1, CMP-sialic acid transporter (O08520; by similarity)
- Danio rerio (Zebrafish) (Brachydanio rerio): slc35a4, Probable UDP-sugar transporter protein SLC35A4 (A0JMG9; by similarity)
- Pongo abelii (Sumatran orangutan) (Pongo pygmaeus abelii): SLC35A4, Probable UDP-sugar transporter protein SLC35A4 (Q5RA79; by similarity)
- Rattus norvegicus (Rat): Slc35a4, Probable UDP-sugar transporter protein SLC35A4 (Q91ZR7; by similarity)
- Sus scrofa (Pig): SLC35A4, Probable UDP-sugar transporter protein SLC35A4 (Q8MIA3; by similarity)
- Xenopus tropicalis (Western clawed frog) (Silurana tropicalis): slc35a4, Probable UDP-sugar transporter protein SLC35A4 (A4IHW3; by similarity)

Literature: PMID:34015330
